MNXR174686: monosaccharide-transporting ATPase

Reaction: H(+) (MNXM1) [side 1] + ADP (MNXM40333) [side 1] + alpha-L-arabinopyanose (MNXM735720) [side 1] + phosphate (MNXM9) [side 1] = ATP (MNXM3) [side 1] + alpha-L-arabinopyanose (MNXM735720) [side 2] + H2O (WATER) [side 1]
Mass and charge balanced. Transport between compartments.
EC numbers: 3.6.3.17 (Transferred entry: 7.5.2.8)

The same reaction in each source database:
- ModelSEED rxn18363 (monosaccharide-transporting ATPase; 3.6.3.17-RXN.ce.metaexp.ARABINOSE_ARABINOSE; ABC-2-RXN.cp; ATP phosphohydrolase (monosaccharide-importing)): H2O [inside] + ATP [inside] + alpha-L-arabinopyranose [outside] = ADP [inside] + Phosphate [inside] + H+ [inside] + alpha-L-arabinopyranose [inside]
- ModelSEED rxn27630 (ABC-2-RXN.cp; ATP phosphohydrolase (monosaccharide-importing); monosaccharide-transporting ATPase): H2O [inside] + ATP [inside] + alpha-L-arabinopyranose [outside] = ADP [inside] + Phosphate [inside] + H+ [inside] + alpha-L-arabinopyranose [inside]
